LSAMP: pathway-derived functional interactions
Reactome functional interaction network. Organism: Homo sapiens.

- LSAMP is acted on by [catalysis] GPLD1.